Organism: Escherichia coli K-12 MG1655
EC: 2.1.1.185
Location: Cytoplasmic
General function: Translation, ribosomal structure and biogenesis
Specific function: Specifically methylates the ribose of guanosine 2251 in 23S rRNA

Metabolites
S-Adenosylhomocysteine

Gene Ontology
Function: binding; catalytic activity; methyltransferase activity; nucleic acid binding; RNA binding; RNA methyltransferase activity; transferase activity; transferase activity, transferring one-carbon groups
Process: cellular macromolecule metabolic process; macromolecule metabolic process; metabolic process; RNA metabolic process; RNA processing

References
PMID 9278503, PMID 7610040, PMID 16738553, PMID 11698387, PMID 12377117

Protein: 23S rRNA (guanosine-2'-O-)-methyltransferase rlmB (rlmB, b4180, UniProt P63177); also called 23S rRNA Gm2251 2'-O-methyltransferase